mapkapk2a (ZFIN:ZDB-GENE-030131-5532)
Organism: Danio rerio
Type: Gene Ontology causal activity model

Annotated activities:
- mapkapk2a has kinase activity [mutant phenotype: PMID 19282986]
- mapkapk2a acts causally upstream of or within epiboly involved in gastrulation with mouth forming second [mutant phenotype: PMID 19282986]